Reaction: 16-Epivellosimine <=> Vellosimine
KEGG reaction R05826

[Equation]
16-Epivellosimine <=> Vellosimine

[Compounds]
* 16-Epivellosimine (C11633, C19H20N2O)
* Vellosimine (C11634, C19H20N2O)

[Substrate-product pairs]
* 16-Epivellosimine / Vellosimine (RC01647)

[Pathways]
* Indole alkaloid biosynthesis (map00901)
* Biosynthesis of secondary metabolites (map01110)

[Comment]
* spontaneous
